# ATP:dTDP phosphotransferase
KEGG reaction R02093

Equation
ATP + dTDP <=> ADP + dTTP

Compounds
* ATP (C00002, C10H16N5O13P3)
* ADP (C00008, C10H15N5O10P2)
* dTDP (C00363, C10H16N2O11P2)
* dTTP (C00459, C10H17N2O14P3)

Substrate-product pairs
* ATP / ADP (RC00002)
* dTDP / dTTP (RC00002)

Pathways
* Pyrimidine metabolism (map00240)
* Metabolic pathways (map01100)
* Nucleotide metabolism (map01232)

Modules
* Pyrimidine deoxyribonucleotide biosynthesis, UDP => dTTP (M00938)

Enzymes
* nucleoside-diphosphate kinase (EC 2.7.4.6)

Orthologs
* nucleoside-diphosphate kinase (ndk, NME, K00940): human NME6, NME7, NME1, NME2, NME3, NME4, NME1-NME2, NME5; budding yeast YNK1; Arabidopsis NDPK1, NDPK3, AT4G23900, NDPK2; E. coli ndk
* adenylate/nucleoside-diphosphate kinase (AK9, K18533): human AK9

Cross-references
* RHEA: 27685
